sodium cyanate
Homo sapiens, Comparative Toxicogenomics Database, MeSH C009281

Sodium cyanate results in increased activity of protein:
- CASP2, CASP9 (PMID 28400100)

Interactions in context:
- [sodium cyanate co-treated with Hydrogen Peroxide] results in increased activity of CASP2 protein (PMID 28400100)
- [sodium cyanate co-treated with Hydrogen Peroxide] results in increased activity of CASP3 protein (PMID 28400100)
- [sodium cyanate co-treated with Hydrogen Peroxide] results in increased activity of CASP9 protein (PMID 28400100)

Effects on cell and tissue processes:
- [Hydrogen Peroxide co-treated with sodium cyanate] results in increased apoptotic process, in Leukocytes (PMID 28400100)
- sodium cyanate results in increased apoptotic process, in Leukocytes (PMID 28400100)
- sodium cyanate results in decreased cellular metabolic process, in Neurons, Cell Line, Tumor (PMID 39608576)
- [sodium cyanate co-treated with Hydrogen Peroxide] results in increased cellular response to DNA damage stimulus, in Leukocytes (PMID 28400100)
- [Hydrogen Peroxide co-treated with sodium cyanate] affects regulation of mitochondrial membrane potential, in Leukocytes (PMID 28400100)
- sodium cyanate affects regulation of mitochondrial membrane potential, in Leukocytes (PMID 28400100)
